Caption: The role of caspase-8 in macrophagic differentiation. The interaction of M-CSF with its receptor provokes the PI3K/Akt pathway in the monocytes, which within 3–4 days induces the assembly of a molecular platform that includes FADD, FLIP, RIP1, and pro-caspase-8. As a consequence, the cleaved RIP1 prevents the sustained NFκB activation in the nucleus. The activated caspase-8 and -3 target downstream proteins such as nucleophosmin (NPM-1), which also regulates the transcriptional activity of NFκB. NPM-1 is a multifunctional protein, and its caspase-mediated cleavage is required for the differentiation of monocytes into macrophages after M-CSF stimulation [, ]
Paper: The role of caspase-8 in the tumor microenvironment of ovarian cancer. Izabela Kostova, et al. Cancer Metastasis Rev. 2021;40(1):303-318. PMC7897206, Fig. 2
Pathway figure: Caspase-8 in macrophagic differentiation
